Spmip10 (MGI:MGI:1914593)
Organism: Mus musculus
Type: Gene Ontology causal activity model

Annotated activities:
- Spmip10 acts causally upstream of or within flagellated sperm motility [mutant phenotype: PMID 34446558]
- Spmip10 has no recorded molecular function [no data found: GO_REF:0000015]
Other statements:
- Spmip10 has no recorded location [no data found: GO_REF:0000015]